One subsystem of iLJ478, a genome-scale metabolic model of Thermotoga maritima MSB8: 13 reactions and 12 genes.

1. Chorismate mutase, EC 5.4.99.5
   Chorismate <-> Prephenate  (cytosol)
   Genes: TM0155

2. Prephenate dehydratase, EC 4.2.1.91, 4.2.1.51
   H+ + Prephenate <-> CO2 + H2O + Phenylpyruvate  (cytosol)
   Genes: TM0155

3. Phenylalanine transaminase, EC 2.6.1.57, 2.6.1.5, 2.6.1.9, 2.6.1.1
   2-Oxoglutarate + L-Phenylalanine <-> L-Glutamate + Phenylpyruvate  (cytosol)
   Genes: TM1040 or (TM1698 or TM1255)

4. Tyrosine transaminase, EC 2.6.1.57, 2.6.1.5, 2.6.1.9, 2.6.1.1
   2-Oxoglutarate + L-Tyrosine <-> 3-(4-Hydroxyphenyl)pyruvate + L-Glutamate  (cytosol)
   Genes: TM1040 or (TM1698 or TM1255)

5. Prephenate dehydrogenase, EC 1.3.1.12
   NAD+ + Prephenate <-> 3-(4-Hydroxyphenyl)pyruvate + CO2 + NADH  (cytosol)
   Genes: TM0344

6. Anthranilate synthase, EC 4.1.3.27
   Chorismate + L-Glutamine -> Anthranilate + L-Glutamate + H+ + Pyruvate  (cytosol)
   Genes: TM0141 or TM0142

7. Anthranilate phosphoribosyltransferase, EC 2.4.2.18
   Anthranilate + 5-Phospho-alpha-D-ribose 1-diphosphate -> Diphosphate + N-(5-Phospho-D-ribosyl)anthranilate  (cytosol)
   Genes: TM0142 or TM0141

8. Phosphoribosylanthranilate isomerase (irreversible), EC 5.3.1.24
   N-(5-Phospho-D-ribosyl)anthranilate <-> 1-(2-Carboxyphenylamino)-1-deoxy-D-ribulose 5-phosphate  (cytosol)
   Genes: TM0139

9. Indole-3-glycerol-phosphate synthase, EC 4.1.1.48
   1-(2-Carboxyphenylamino)-1-deoxy-D-ribulose 5-phosphate + H+ -> C'-(3-Indolyl)-glycerol 3-phosphate + CO2 + H2O  (cytosol)
   Genes: TM0140

10. Tryptophan synthase (indoleglycerol phosphate), EC 4.1.2.8, 4.2.1.20
   C'-(3-Indolyl)-glycerol 3-phosphate -> Glyceraldehyde 3-phosphate + Indole  (cytosol)
   Genes: trpA [TM0137]

11. Tryptophan synthase (indoleglycerol phosphate), EC 4.2.1.20
   C'-(3-Indolyl)-glycerol 3-phosphate + L-Serine <-> Glyceraldehyde 3-phosphate + H2O + L-Tryptophan  (cytosol)
   Genes: trpA [TM0137] and TM0138 and TM0539

12. Tryptophan synthase (indole), EC 4.2.1.122, 4.2.1.20
   Indole + L-Serine -> H2O + L-Tryptophan  (cytosol)
   Genes: TM0138 or TM0539

13. L-Arogenate hydro-lyase, EC 4.2.1.91, 4.2.1.51
   L-Arogenate -> CO2 + H2O + L-Phenylalanine  (cytosol)
   Genes: TM0155

Subsystem: Phenylalanine Tyrosine Tryptophan Biosynthesis